14 reactions in ModelSEED biochemistry, ordered through shared intermediates.

1. 4-carboxy-4-hydroxy-2-oxoadipate oxaloacetate-lyase (pyruvate-forming) (rxn00255): 4-Carboxy-4-hydroxy-2-oxoadipate <=> Pyruvate + Oxaloacetate. EC 4.1.3.17; dG'0 3.2 +/- 0.7 kcal/mol (eQuilibrator)
2. oxaloacetate carboxy-lyase (pyruvate-forming) (rxn00162): Oxaloacetate + H+ => CO2 + Pyruvate. EC 1.1.1.38, 1.1.1.40, 4.1.1.112, 4.1.1.3; dG'0 -4.9 +/- 0.9 kcal/mol (Group contribution)
3. R04399 (rxn03050): 4-Carboxy-4-hydroxy-2-oxoadipate <=> H2O + 4-Carboxy-2-hydroxy-cis,cis-muconate. EC 4.2.1.-, 4.2.1.83; dG'0 5.4 +/- 0.5 kcal/mol (eQuilibrator)
4. 4-oxalomesaconate keto-enol-isomerase (rxn16552): 4-Oxalomesaconate <=> 4-Carboxy-2-hydroxy-cis,cis-muconate. EC 5.3.2.8, 5.3.3.16; dG'0 3.9 +/- 0.2 kcal/mol (eQuilibrator)
5. unnamed reaction (rxn48486): CPD-185 <=> 4-Carboxy-2-hydroxy-cis,cis-muconate. dG'0 0.0 +/- 0.0 kcal/mol (eQuilibrator)
6. 3-O-Methylgallate:oxygen 4,5-oxidoreductase (decyclizing) (rxn02983): O2 + 3-O-Methylgallate => H+ + Methanol + 2-Pyrone-4,6-dicarboxylate. EC 1.13.11.8
7. 2-pyrone-4,6-dicarboxylate hydrolase (rxn23791): H2O + 2-Pyrone-4,6-dicarboxylate => H+ + 4-Oxalomesaconate. EC 3.1.1.57
8. syringate:tetrahydrofolate N-methyltransferase (rxn16130): 5-Methyltetrahydrofolate + 3-O-Methylgallate => Tetrahydrofolate + Syringic acid. EC 2.1.1.-
9. syringae O-demethylase (rxn46565): Syringic acid + THF-GLU-N <=> 3-O-Methylgallate
10. 3-O-methylgallate:oxygen 3,4-oxidoreductase (decyclizing) (rxn16132): O2 + 3-O-Methylgallate => H+ + 4-Carboxy-2-hydroxy-6-methoxy-6-oxohexa-2,4-dienoate. EC 1.13.11.-
11. RXN-10893.c (rxn21198): H2O + 4-Carboxy-2-hydroxy-6-methoxy-6-oxohexa-2,4-dienoate => H+ + Methanol + CPD-185
12. 3-O-methylgallate:tetrahydrofolate N-methyltransferase (rxn16131): 5-Methyltetrahydrofolate + Gallate => Tetrahydrofolate + 3-O-Methylgallate. EC 2.1.1.-
13. tetrahydrofolate-dependent 3- O-methylgallate O-demethylase (rxn40901): 3-O-Methylgallate + THF-GLU-N <=> Gallate. EC 2.1.1.341
14. gallate:oxygen oxidoreductase (rxn16409): O2 + Gallate => 2 H+ + 4-Oxalomesaconate. EC 1.13.11.57

Name of this MetaCyc pathway: syringate degradation
Classes: Aromatic Compound Degradation; Degradation/Utilization/Assimilation
Contains: gallate degradation I; methylgallate degradation